Mechanisms of itraconazole alone and its combination with chemotherapy and anti-PD-1 immunotherapy
Repurposing Itraconazole in Combination with Chemotherapy and Immune Checkpoint Inhibitor for Cancer. Camille E. Zonfa, et al. Med Sci (Basel). 2026 Mar;14(1). PMC12921816, F3

Schematic representation of the mechanisms of itraconazole alone and its combination with chemotherapy and anti-PD-1 immunotherapy. Itraconazole targets multiple signaling cascades to inhibit the growth of tumor cells via inducing cell cycle arrest, autophagy, and apoptosis. Itraconazole combination with chemotherapy and anti-PD-1 therapy results in the inhibition of multiple signaling mechanisms, leading to decreased angiogenesis and tumor growth. Core 1 β1,3-galactosyltransferase, C1GAT1; vascular endothelial growth factor receptor 2, VEGFR2; CCAAT/Enhancer Binding Protein Beta, CEBPB; enolase 1, ENO1; tumor-associated macrophages, TAMs; mammalian target of rapamycin, mTOR; Wnt/β-catenin pathway

Possible Homo sapiens genes, matched automatically to the figure's text: C1GALT1, ENO1, CEBPB, MTOR
Possible Mus musculus genes, matched automatically to the figure's text: C1galt1, Eno1, Cebpb, Mtor
